Organism: Homo sapiens
Source: Surfaceome, subclasses

Members (6):
1. RAET1E, RAET1G, RAET1L, ULBP1, ULBP2, ULBP3

Category: Ligand;NKG2DL